Possible Homo sapiens genes, matched automatically to the figure's text: OGT, GFPT1

Caption: Generation of the OGT substrate, UDP-GlcNAc – an overview of the hexosamine biosynthetic pathway. The hexosamine biosynthetic pathway (HBP) integrates many extracellular physiological inputs, including nutritional intake, with the metabolism of key carbohydrate, amino acid, nucleotide and fatty acid components, to produce the OGT substrate UDP-GlcNAc. O-GlcNAc cycling, the dynamic addition to and removal of O-GlcNAc on serine or threonine residues of a plethora of OGT and OGA targets, allows for the regulation of important downstream cellular processes in a nutrient-dependent manner. The enzymes involved are given in brackets.
Paper: Nutrient-driven O-GlcNAc cycling – think globally but act locally. Katryn R. Harwood, et al. J Cell Sci. 2014 May 1;127(9):1857-1867. PMC4004970, F1
Pathway figure: Generation of the OGT substrate, UDP-GlcNAc – an overview of the hexosamine biosynthetic pathway
